Kinetic measurements of one enzymatic reaction
Helianthus tuberosus: trans-cinnamate 4-monooxygenase (EC 1.14.14.91), CYP73A1 (Q04468). Source: Design of fluorescent substrates and potent inhibitors of CYP73As, P450s that catalyze 4-hydroxylation of cinnamic acid in higher plants (PMID 9398253).
  - forward direction; tissue tuber

Reaction: 2-Naphthoic acid + CYP73A1 <-> Enzyme-ligand complex (SABIO-RK)